Text mining of the figure suggests these Homo sapiens genes: DECR1, CD68, CSF2RA, RELA, SYT1, GORASP1, WNK1, CD40, ARHGEF7, ASCC1, H3P40, NFKB1

Caption: Working model. Peripheral injury leads to a systemic inflammatory response and release of danger-associated molecular patterns (DAMPs) in the circulation causing neuroinflammation and subsequent cognitive decline. Postoperative infection elicits a secondary hit that exacerbates the proinflammatory milieu and CNS dysfunction. Stimulation of the cholinergic antiinflammatory signaling pathway via selective α7 nAChR improves cognitive decline though modulation of NF-κB and oxidative stress activity on monocytes, thus attenuating neuroinflammation and dampening the systemic proinflammatory milieu.
Paper: Stimulation of the α7 Nicotinic Acetylcholine Receptor Protects against Neuroinflammation after Tibia Fracture and Endotoxemia in Mice. Niccolò Terrando, et al. Mol Med. 2014;20(1):667-675. PMC4398668, F7
Pathway figure: Working model
